# Villin/gelsolin
Organism: Homo sapiens
Source: UniProt family, family

Members (8):
- AVIL, CAPG, DMTN, GSN, SCIN, SVIL, VIL1, VILL